RHEA:38179: testosterone + reduced [NADPH--hemoprotein reductase] + O2 = 19-hydroxytestosterone + oxidized [NADPH--hemoprotein reductase] + H2O + H(+)

Left side:
- testosterone: CHEBI:17347; formula C19H28O2, charge 0; SMILES C[C@]12CC[C@H]3[C@@H](CCC4=CC(=O)CC[C@@]43C)[C@@H]1CC[C@@H]2O
- reduced [NADPH--hemoprotein reductase]: GENERIC:11964; reactive part FMNH2 (CHEBI:57618)
- O2 [dioxygen]: CHEBI:15379; formula O2, charge 0; SMILES O=O
Right side:
- 19-hydroxytestosterone: CHEBI:798; formula C19H28O3, charge 0; SMILES C[C@]12CC[C@H]3[C@@H](CCC4=CC(=O)CC[C@@]43CO)[C@@H]1CC[C@@H]2O
- oxidized [NADPH--hemoprotein reductase]: GENERIC:11965; reactive part FMN (CHEBI:58210)
- H2O [water]: CHEBI:15377; formula H2O, charge 0; SMILES O
- H(+) [hydron]: CHEBI:15378; formula H, charge 1; SMILES [H+]
Reaction SMILES (left to right): [H][C@@]12CCC3=CC(=O)CC[C@]3(C)[C@@]1([H])CC[C@]1(C)[C@@H](O)CC[C@@]21[H].CC1=C(C)C=C2C(=C1)NC1=C(NC(=O)NC1=O)N2C[C@H](O)[C@H](O)[C@H](O)COP(=O)([O-])[O-].O=O>>[H][C@@]12CCC3=CC(=O)CC[C@]3(CO)[C@@]1([H])CC[C@]1(C)[C@@H](O)CC[C@@]21[H].CC1=C(C)C=C2C(=C1)/N=C1/C(=O)[N-]C(=O)N=C1N2C[C@H](O)[C@H](O)[C@H](O)COP(=O)([O-])[O-].[H]O[H].[H+]
Status: approved, chemically balanced.
Cross-references: MetaCyc RXN66-347; KEGG R02501
Comment: RHEA:38179 part of RHEA:38191

Literature: PMID:7217091, PMID:19129847
